MNXR151559: Acetolactate synthase, 2-Aceto-2-hydroxybutanoate forming

Reaction: 2-oxobutanoate (MNXM159) + 2-(1-hydroxyethyl)thiamine diphosphate (MNXM1705) = thiamine diphosphate (MNXM256) + (S)-2-ethyl-2-hydroxy-3-oxobutanoate (MNXM726902)
Mass and charge balanced.
Compounds:
- 2-oxobutanoate (MNXM159; chebi:16763), C4H5O3, charge -1, SMILES CCC(=O)C(=O)[O-]
- 2-(1-hydroxyethyl)thiamine diphosphate (MNXM1705; chebi:58939), C14H20N4O8P2S, charge -2, SMILES CC1=NC(N)=C(C[N+]2=C(C(C)O)SC(CCOP(=O)([O-])OP(=O)([O-])[O-])=C2C)C=N1
- thiamine diphosphate (MNXM256; chebi:58937), C12H16N4O7P2S, charge -2, SMILES CC1=NC(N)=C(C[N+]2=CSC(CCOP(=O)([O-])OP(=O)([O-])[O-])=C2C)C=N1
- (S)-2-ethyl-2-hydroxy-3-oxobutanoate (MNXM726902; chebi:49256), C6H9O4, charge -1, SMILES CC[C@](O)(C(C)=O)C(=O)[O-]
EC numbers: 2.2.1.6 (acetolactate synthase)

The same reaction in each source database:
- BiGG ACAS_2ahbut (Acetolactate synthase, 2-Aceto-2-hydroxybutanoate forming): (S)-2-Aceto-2-hydroxybutanoate + Thiamine diphosphate = 2-(alpha-Hydroxyethyl)thiamine diphosphate + 2-Oxobutanoate
- BiGG ACHBSb (2-aceto-2-hydroxybutanoate synthase (step 2)): (S)-2-Aceto-2-hydroxybutanoate + Thiamine diphosphate = 2-Oxobutanoate + 2-(alpha-Hydroxyethyl)thiamine diphosphate
- KEGG R04673 ((S)-2-aceto-2-hydroxybutanoate pyruvate-lyase (carboxylating)): 2-Oxobutanoate + 2-(alpha-Hydroxyethyl)thiamine diphosphate <=> (S)-2-Aceto-2-hydroxybutanoate + Thiamin diphosphate
- Rhea 33691: 2-(1-hydroxyethyl)thiamine diphosphate + 2-oxobutanoate = (S)-2-ethyl-2-hydroxy-3-oxobutanoate + thiamine diphosphate
- ModelSEED rxn03194 ((S)-2-Aceto-2-hydroxybutanoate pyruvate-lyase (carboxylating); R04673; acetolactate synthase, 2-Aceto-2-hydroxybutanoate forming): 2-Oxobutyrate + 2-Hydroxyethyl-ThPP = TPP + 2-Aceto-2-hydroxybutanoate
- ModelSEED rxn31792 ((S)-2-Aceto-2-hydroxybutanoate pyruvate-lyase (carboxylating); acetolactate synthase, 2-Aceto-2-hydroxybutanoate forming; rxn818_p): 2-Oxobutyrate + 2-Hydroxyethyl-ThPP = TPP + 2-Aceto-2-hydroxybutanoate
- ModelSEED rxn35526 (acetolactate synthase, 2-Aceto-2-hydroxybutanoate forming; (S)-2-Aceto-2-hydroxybutanoate pyruvate-lyase (carboxylating); R_ACAS_LPAREN_2ahbut_RPAREN_): 2-Oxobutyrate + 2-Hydroxyethyl-ThPP = TPP + 2-Aceto-2-hydroxybutanoate
